Automatic matches of the figure's words to Homo sapiens gene names (unchecked): PRKAA2, KCNV1, USP2, SIRT7, RBM3, PRKAB1, MTOR, CA3

Caption: A schematic overview of hippocampal signaling pathways following sleep deprivation. Studies suggest multiple mechanisms by which sleep deprivation disrupts memory consolidation. (1) Sleep deprivation modulates glutamatergic signaling through alterations in NMDA and AMPA receptor subunit composition. This disruption in receptor function attenuates molecular signaling cascades through reduced calcium influx. (2) Sleep deprivation raises extracellular adenosine, an endogenous sleep factor, and astrocytes are one source of adenosine. Adenosine acts through the adenonsine A1 receptor to reduce plasticity by enhancing the inhibitory tone in the hippocampus. (3) Elevation of phosphodiesterase 4A by sleep deprivation perturbs cAMP intracellular signaling. (4) Sleep deprivation decreases transcription of plasticity related genes. (5) Sleep deprivation down-regulates mammalian target of rapamycin (mTOR) signaling, a key regulator of protein synthesis required for memory consolidation. Red arrows indicate an increase of the signaling pathway. Red font indicates an increase of activity. Dashed black arrows indicate an attenuation of the signaling pathway. Adapted from with permission from Elsevier.
Paper: The impact of sleep loss on hippocampal function. Toni-Moi Prince, et al. Learn Mem. 2013 Oct;20(10):558-569. PMC3768199, Figure 1
Pathway figure: Schematic overview of hippocampal signaling pathways following sleep deprivation
